Relations of Homo sapiens TSSK6 in HumanCyc, through Pathway Commons
Pathway Commons derived these pairs by rule from the database's reactions. Any PMIDs belong to those reactions, and may not test the pair.

TSSK6 catalyses a step that follows the step catalysed by OGA [PMID 11788610].